Automatic matches of the figure's words to Homo sapiens gene names (unchecked): MIF, CD74, FASLG, FAS, CD44, LGALS9, TIGIT, NECTIN2, SPP1, HLA-F, CD99, NOTCH1, JAG1, CD47, ITGB1, AXL, LGALS1, CD27, CD70, LRP1, C3, C3AR1, CCR4, CCL5, CCL8

Caption: The immune evasion mechanisms in renal cancer revealed by single-cell sequencing. A In FHRCC, the interaction between exhausted CD8+ T cells and CTL facilitates the exhaustion and apoptosis of CD8+ T cells through the Fas/Fas ligand pathway, thereby inhibiting their anti-tumor immune response. In ccRCC, endothelial cells engage in complex intercellular communications with myeloid cells. Specifically, endothelial cells interact with myeloid cells through CD99 binding to the paired immunoglobulin-like 2-type receptor α (PILRα), leading to a reduction in immune cell infiltration levels. Furthermore, endothelial cells exert an immunosuppressive effect on myeloid cells via the LGALS9-TIM-3 axis, while myeloid cells promote the expression of Jagged (JAG) 1 on endothelial cells through the secretion of TNF-α acting on NOTCH1 receptors. JAG1, in turn, enhances the NOTCH signaling pathway, thereby promoting the proliferation and migration of endothelial cells within ccRCC. Endothelial cells also express HLA-F, which acts on leukocyte immunoglobulin-like receptor B (LILRB) 1/2 on monocytes, suppressing their immune functions. These sophisticated interactions between endothelial and myeloid cells ultimately contribute to immune evasion in ccRCC. B In ccRCC, tumor cells suppress immune cells, leading to immune evasion. Tumor cells employ various mechanisms to inhibit NK cells, induce exhaustion and apoptosis in CD8+ T cells, mediate resistance to ICB therapy, and suppress the function of macrophages. Moreover, interactions between exhausted CD8+ T cells and macrophages result in further suppression of CD8+ T cells and polarization of macrophages towards the M2 phenotype. C Macrophages induce the conversion of T cells into Tregs, and both macrophages and fibroblasts suppress the immune response of T cells against RCC tumor cells. Additionally, fibroblasts mediate the resistance of tumor cells to ICB therapy. This complex interplay between macrophages, T cells, and fibroblasts contributes to immune evasion in the TME. D PLOD2 + SAA1 + RCC cells promote the polarization of macrophages towards the M2 phenotype through multiple signaling pathways, potentially recruiting Tregs to induce immune suppression. Tregs support mitochondrial function in macrophages, while macrophages, in turn, enhance Treg function, forming a feedback loop that mediates immune evasion. This figure was created based on the tools provided by Figuredraw.com
Paper: Single-cell sequencing technology in renal cancer: insights into tumor biology and clinical application. Hanzhong Zhang, et al. Biomark Res. 2025;13(NA). PMC12486790, F2
Pathway figure: Immune evasion mechanisms in renal cancer revealed by single-cell sequencing
